Organism: Arabidopsis thaliana
EC: 1.5.1.8; 1.5.1.9

Function:
Bifunctional enzyme that catalyzes the first two steps in lysine degradation. The N-terminal and the C-terminal contain lysine-oxoglutarate reductase and saccharopine dehydrogenase activity, respectively. Negatively regulates free Lys accumulation in seeds.

Reactions catalysed:
Allysine + NADPH + L-Glutamic acid + Hydrogen Ion => Water + NADP + Saccharopine

Enzyme or complex: Saccharopine dehydrogenase [NADP(+), L-glutamate-forming] (Alpha-aminoadipic semialdehyde synthase, LKR/SDH, UniProt Q9SMZ4)